segment polarity protein dishevelled
KEGG ortholog K02353
Symbol: DVL

Pathways
  mTOR signaling pathway (map04150)
  Wnt signaling pathway (map04310)
  Notch signaling pathway (map04330)
  Hippo signaling pathway (map04390)
  Cadherin signaling (map04519)
  Signaling pathways regulating pluripotency of stem cells (map04550)
  Melanogenesis (map04916)
  Cushing syndrome (map04934)
  Alzheimer disease (map05010)
  Pathways of neurodegeneration - multiple diseases (map05022)
  Human papillomavirus infection (map05165)
  Pathways in cancer (map05200)
  Basal cell carcinoma (map05217)
  Breast cancer (map05224)
  Hepatocellular carcinoma (map05225)
  Gastric cancer (map05226)

Diseases
  Robinow syndrome (H00485)

Genes in model organisms
  Homo sapiens (human): DVL1, DVL2, DVL3
  Mus musculus (house mouse): Dvl1, Dvl2, Dvl3
  Drosophila melanogaster (fruit fly): dsh
  Caenorhabditis elegans (nematode): dsh-2, dsh-1
  Rattus norvegicus (rat): Dvl2, Dvl3, Dvl1
  Danio rerio (zebrafish): dvl3b, dvl2, dvl1b, dvl1a, dvl3a

References
  Kikuchi K et al. Dishevelled, a Wnt signalling component, is involved in mitotic progression in cooperation with Plk1. EMBO J 29:3470-83 (2010) doi:10.1038/emboj.2010.221
  Semenov MV and Snyder M. Human dishevelled genes constitute a DHR-containing multigene family. Genomics 42:302-10 (1997) PMID:9192851
